Reaction catalysed:
- (2E)-geranyl diphosphate = tricyclene + diphosphate
Rhea reactions: (2E)-geranyl diphosphate = tricyclene + diphosphate (RHEA:32687)
Cofactors recorded on its proteins: Mg(2+) (8), Mn(2+) (8)
Pathways recorded on its proteins:
- Secondary metabolite biosynthesis; terpenoid biosynthesis (8)
- Terpene metabolism; oleoresin biosynthesis (1)

Swiss-Prot proteins (8 in 6 organisms):
- Antirrhinum majus (Garden snapdragon): 0e23 (Q84NC8), Oc15 (Q84ND0), 1e20 (Q84NC9)
- Arabidopsis thaliana (Mouse-ear cress): TPS10 (Q9ZUH4)
- Lotus japonicus (Lotus corniculatus var. japonicus): EBOS (Q672F7)
- Medicago truncatula (Barrel medic) (Medicago tribuloides): TPS4 (Q5UB07)
- Pinus contorta (Shore pine) (Lodgepole pine): TPS-(-)camp/(+)Apin1 (R9QMY8)
- Solanum lycopersicum (Tomato) (Lycopersicon esculentum): TPS3 (G1JUH1)

This is EC 4.2.3.105, tricyclene synthase.
Class: Lyases (EC 4.-.-.-) > Carbon-oxygen lyases (EC 4.2.-.-) > Acting on phosphates (EC 4.2.3.-)
Comments:
- The enzyme from Solanum lycopersicum (tomato) gives a mixture of tricyclene, camphene, beta-myrcene, limonene, and traces of several other monoterpenoids.
- See EC 4.2.3.117, EC 4.2.3.15 and EC 4.2.3.16.
